EC 1.14.12.15: terephthalate 1,2-dioxygenase (BRENDA)
Synonyms: 1,4-Dicarboxybenzoate 1,2-dioxygenase, Benzene-1,4-dicarboxylate 1,2-dioxygenase, Oxygenase, terephthalate, 1,2-di, TER dioxygenase system, TERDOS, TPA 1,2-dioxygenase, TPADO
KEGG pathways: Microbial metabolism in diverse environments; Polycyclic aromatic hydrocarbon degradation
MetaCyc pathways: terephthalate degradation

Protein in Comamonas sp.: studied in [Sasoh 2006, Fukuhara 2008]
Substrates and products in Comamonas sp.: phthalate, isophthalate, benzoate, p-hydroxybenzoate, biphenyl, benzene, and toluene are no substrates of TPADO [Sasoh 2006]; terephthalate + NAD(P)H + O2 + H+ -> (1R,2S)-dihydroxy-3,5-cyclohexadiene-1,4-dicarboxylate + NAD(P)+ (NADPH is the preferred electron donor compared to NADH) [Sasoh 2006]; does not catalyze phthalate, isophthalate, hydrobenzoate, protocatechuate, gallate, syringate, vanillate, benzoate, and 4-chlorobenzoate [Fukuhara 2008]; terephthalate + NAD(P)H + O2 + H+ -> (1R,2S)-dihydroxy-3,5-cyclohexadiene-1,4-dicarboxylate + NAD(P)+ (TPADO is specific for terephthalate) [Fukuhara 2008]; terephthalate + NADH + O2 + H+ -> (1R,2S)-dihydroxy-3,5-cyclohexadiene-1,4-dicarboxylate + NAD+ [Fukuhara 2008]
Cofactors in Comamonas sp.: NADPH [Sasoh 2006]; FAD (TphA1II contains 0.7 mol of FAD/mol of protein, it binds one FAD molecule per monomer) [Fukuhara 2008]; NADH [Fukuhara 2008]; NADPH (preference for NADPH over NADH) [Fukuhara 2008]
Metals and ions in Comamonas sp.: Fe2+ (required for activity, inhibited TPADO activity is partially recovered only when Fe2+ is added to the reaction mixture) [Sasoh 2006]; Fe2+ (is required for activity) [Fukuhara 2008]
Inhibitors (-) in Comamonas sp.: EDTA (0.5 mM, complete loss of activity) [Sasoh 2006]; EDTA (100% inhibition of TphA2IIA3II, Fe2+ restores activity, whereas Co2+, Cu2+, Mg2+, Mn2+, or Zn2+ can not restore activtiy) [Fukuhara 2008]
KM in Comamonas sp.: 0.01 mM for NADPH [Fukuhara 2008]; 0.051 mM for NADH [Fukuhara 2008]; 0.072 mM for terephthalate (at 30°C) [Fukuhara 2008]
Specific activity in Comamonas sp.: in the presence of 1 mM NADPH, the TPA transformation activity of the crude extract measured in a 1-min reaction is 1.3times higher than that with 1 mM NADH [Sasoh 2006]
Function in Comamonas sp.: physiological function (TPADO is a two-component enzyme that consists of the termial oxygenase component TphA2IIA3II and the reductase component TphA1II) [Fukuhara 2008]
Subunits in Comamonas sp.: heterotetramer (2 * 48000, SDS-PAGE, TphA2II + 2 * 17000, SDS-PAGE, TphA3II. 2 * 48763, sequence analysis, TphA2II + 2 * 17236, sequence analysis, TphA3II) [Fukuhara 2008]; monomer (1 * 37000, SDS-PAGE, TphA1II. 1 x 38861, sequence analysis, TphA1II) [Fukuhara 2008]
Molecular weight in Comamonas sp.: 33000 Da (subunit TphBII, SDS-PAGE) [Sasoh 2006]; 17000 Da (2 * 48000, SDS-PAGE, TphA2II + 2 * 17000, SDS-PAGE, TphA3II. 2 * 48763, sequence analysis, TphA2II + 2 * 17236, sequence analysis, TphA3II) [Fukuhara 2008]; 17236 Da (2 * 48000, SDS-PAGE, TphA2II + 2 * 17000, SDS-PAGE, TphA3II. 2 * 48763, sequence analysis, TphA2II + 2 * 17236, sequence analysis, TphA3II) [Fukuhara 2008]; 37000 Da (1 * 37000, SDS-PAGE, TphA1II. 1 x 38861, sequence analysis, TphA1II) [Fukuhara 2008]; 40000 Da (gel filtration, TphA1II) [Fukuhara 2008]; 48000 Da (2 * 48000, SDS-PAGE, TphA2II + 2 * 17000, SDS-PAGE, TphA3II. 2 * 48763, sequence analysis, TphA2II + 2 * 17236, sequence analysis, TphA3II) [Fukuhara 2008]; 48763 Da (2 * 48000, SDS-PAGE, TphA2II + 2 * 17000, SDS-PAGE, TphA3II. 2 * 48763, sequence analysis, TphA2II + 2 * 17236, sequence analysis, TphA3II) [Fukuhara 2008]; 130000 Da (gel filtration and native-PAGE, TphA3II) [Fukuhara 2008]; 140000 Da (gel filtration and native-PAGE, TphA2II) [Fukuhara 2008]
pH optimum in Comamonas sp.: 7 [Fukuhara 2008]
Temperature optimum in Comamonas sp.: 30 °C [Fukuhara 2008]
pH stability in Comamonas sp.: 9 (about 20% of maximum TPADO activity, whereas activity is completely lost at pH 5) [Fukuhara 2008]
Thermal stability in Comamonas sp.: 15 °C (about 60% of maximum TPADO activity, whereas activity is completely lost at 50°C) [Fukuhara 2008]
Cloning in Comamonas sp.: expressed in Escherichia coli BL21 (DE3) cells [Sasoh 2006]; His-tag fused tphA1II and His-tag fused tphA2IIA3II genes expressed in Escherichia coli BL21(DE3) harboring pET-16tpa1 and pET-16tpa23 respectively, under the control of the T7 promoter [Fukuhara 2008]
Purification in Comamonas sp.: to near homogeneity by Ni affinity chromatography [Fukuhara 2008]
Names used in Comamonas sp.: TPA 1,2-dioxygenase [Sasoh 2006, Fukuhara 2008]; TPADO (TPADO is strongly suggested to be a two-component dioxygenase which consists of the terminal oxygenase component (TphA2 and TphA3) and the reductase component (TphA1)) [Sasoh 2006]; TPADO [Fukuhara 2008]

Protein in Comamonas testosteroni: studied in [Schlaefli 1994, Sasoh 2006]
Substrates and products in Comamonas testosteroni: 1,4-Dicarboxynaphthalene + O2 -> ? [Schlaefli 1994]; 2,5-Dicarboxypyridine + O2 -> ? [Schlaefli 1994]; terephthalate + NADH + O2 + H+ -> (1R,2S)-dihydroxy-3,5-cyclohexadiene-1,4-dicarboxylate + NAD+ [Schlaefli 1994]; phthalate, isophthalate, benzoate, p-hydroxybenzoate, biphenyl, benzene, and toluene are no substrates of TPADO [Sasoh 2006]; terephthalate + NAD(P)H + O2 + H+ -> (1R,2S)-dihydroxy-3,5-cyclohexadiene-1,4-dicarboxylate + NAD(P)+ (NADPH is the preferred electron donor compared to NADH) [Sasoh 2006]
Cofactors in Comamonas testosteroni: NADH [Schlaefli 1994]; NADPH [Sasoh 2006]
Metals and ions in Comamonas testosteroni: Iron (the enzyme is a Rieske [2Fe-2S] protein) [Schlaefli 1994]; Fe2+ (required for activity, inhibited TPADO activity is partially recovered only when Fe2+ is added to the reaction mixture) [Sasoh 2006]
Inhibitors (-) in Comamonas testosteroni: EDTA (0.5 mM, complete loss of activity) [Sasoh 2006]
Specific activity in Comamonas testosteroni: in the presence of 1 mM NADPH, the TPA transformation activity of the crude extract measured in a 1-min reaction is 1.3times higher than that with 1 mM NADH [Sasoh 2006]
Source tissue in Comamonas testosteroni: culture condition:terephthalate-grown cell [Schlaefli 1994]
Subunits in Comamonas testosteroni: tetramer (2 * 49000, alpha, + 2 * 18000, beta, oxygenase component of the TER dioxygenase system, SDS-PAGE) [Schlaefli 1994]
Molecular weight in Comamonas testosteroni: 18000 Da (2 * 49000, alpha, + 2 * 18000, beta, oxygenase component of the TER dioxygenase system, SDS-PAGE) [Schlaefli 1994]; 49000 Da (2 * 49000, alpha, + 2 * 18000, beta, oxygenase component of the TER dioxygenase system, SDS-PAGE) [Schlaefli 1994]; 126000 Da (oxygenase component of the TER dioxygenase system, gel filtration) [Schlaefli 1994]
pH optimum in Comamonas testosteroni: 7.5-8.5 (oxygenase component of the TER dioxygenase system) [Schlaefli 1994]
Temperature optimum in Comamonas testosteroni: 25-36 °C (oxygenase component of the TER dioxygenase system) [Schlaefli 1994]
Purification in Comamonas testosteroni: oxygenase component of the TER dioxygenase system. The reductase component or components cannot be purified [Schlaefli 1994]
Names used in Comamonas testosteroni: TPA 1,2-dioxygenase [Sasoh 2006]; TPADO (TPADO is strongly suggested to be a two-component dioxygenase which consists of the terminal oxygenase component (TphA2 and TphA3) and the reductase component (TphA1)) [Sasoh 2006]

Protein in Delftia tsuruhatensis: terZa (Q8GRC1) [Shigematsu 2003]
Natural substrates and products in Delftia tsuruhatensis: terephthalate + NADH + O2 + H+ -> (1R,2S)-dihydroxy-3,5-cyclohexadiene-1,4-dicarboxylate + NAD+ [Shigematsu 2003]
Cofactors in Delftia tsuruhatensis: iron-sulfur centre ([2Fe-2S] Rieske center) [Shigematsu 2003]; NADH [Shigematsu 2003]
Metals and ions in Delftia tsuruhatensis: Fe2+ (bound to enzyme) [Shigematsu 2003]
Specific activity in Delftia tsuruhatensis: 2.8 µmol/min/mg (purified enzyme) [Shigematsu 2003]
Subunits in Delftia tsuruhatensis: hexamer (alpha-beta, 3 * 46000 + 3 * 17000, SDS-PAGE) [Shigematsu 2003]
Molecular weight in Delftia tsuruhatensis: 17000 Da (alpha-beta, 3 * 46000 + 3 * 17000, SDS-PAGE) [Shigematsu 2003]; 46000 Da (alpha-beta, 3 * 46000 + 3 * 17000, SDS-PAGE) [Shigematsu 2003]; 235000 Da (gel filtration) [Shigematsu 2003]
pI in Delftia tsuruhatensis: 4.9 (isoelectric focusing, beta subunit) [Shigematsu 2003]; 5.3 (isoelectric focusing, alpha subunit) [Shigematsu 2003]

Protein in Comamonas sp. E6: studied in [Sasoh 2006, Fukuhara 2008]
Substrates and products in Comamonas sp. E6: phthalate, isophthalate, benzoate, p-hydroxybenzoate, biphenyl, benzene, and toluene are no substrates of TPADO [Sasoh 2006]; terephthalate + NAD(P)H + O2 + H+ -> (1R,2S)-dihydroxy-3,5-cyclohexadiene-1,4-dicarboxylate + NAD(P)+ (NADPH is the preferred electron donor compared to NADH) [Sasoh 2006]; does not catalyze phthalate, isophthalate, hydrobenzoate, protocatechuate, gallate, syringate, vanillate, benzoate, and 4-chlorobenzoate [Fukuhara 2008]; terephthalate + NAD(P)H + O2 + H+ -> (1R,2S)-dihydroxy-3,5-cyclohexadiene-1,4-dicarboxylate + NAD(P)+ (TPADO is specific for terephthalate) [Fukuhara 2008]; terephthalate + NADH + O2 + H+ -> (1R,2S)-dihydroxy-3,5-cyclohexadiene-1,4-dicarboxylate + NAD+ [Fukuhara 2008]

Protein in Comamonas testosteroni T-2: studied in [Schlaefli 1994]
Substrates and products in Comamonas testosteroni T-2: 1,4-Dicarboxynaphthalene + O2 -> ? [Schlaefli 1994]; 2,5-Dicarboxypyridine + O2 -> ? [Schlaefli 1994]; terephthalate + NADH + O2 + H+ -> (1R,2S)-dihydroxy-3,5-cyclohexadiene-1,4-dicarboxylate + NAD+ [Schlaefli 1994]

Protein in Comamonas testosteroni IAM 1152: studied in [Sasoh 2006]
Substrates and products in Comamonas testosteroni IAM 1152: phthalate, isophthalate, benzoate, p-hydroxybenzoate, biphenyl, benzene, and toluene are no substrates of TPADO [Sasoh 2006]; terephthalate + NAD(P)H + O2 + H+ -> (1R,2S)-dihydroxy-3,5-cyclohexadiene-1,4-dicarboxylate + NAD(P)+ (NADPH is the preferred electron donor compared to NADH) [Sasoh 2006]

Protein in Rhodococcus sp.: studied in [Choi 2005]
Substrates and products in Rhodococcus sp.: terephthalate + NADH + O2 + H+ -> (1R,2S)-dihydroxy-3,5-cyclohexadiene-1,4-dicarboxylate + NAD+ [Choi 2005]
Cofactors in Rhodococcus sp.: NADH [Choi 2005]

Protein in Delftia tsuruhatensis T7: terZa (Q8GRC1) [Shigematsu 2003]
Natural substrates and products in Delftia tsuruhatensis T7: terephthalate + NADH + O2 + H+ -> (1R,2S)-dihydroxy-3,5-cyclohexadiene-1,4-dicarboxylate + NAD+ [Shigematsu 2003]

Protein in Rhodococcus sp. DK17: studied in [Choi 2005]
Substrates and products in Rhodococcus sp. DK17: terephthalate + NADH + O2 + H+ -> (1R,2S)-dihydroxy-3,5-cyclohexadiene-1,4-dicarboxylate + NAD+ [Choi 2005]

References:
[Schlaefli 1994] Schlaefli, H.R.; Weiss, M.A.; Leisinger, T.; Cook, A.M. Terephthalate 1,2-dioxygenase system from Comamonas testosteroni T-2: purification and some properties of the oxygenase component (1994), J. Bacteriol., 176, 6644-6652.
[Shigematsu 2003] Shigematsu, T.; Yumihara, K.; Ueda, Y.; Morimura, S.; Kida, K. Purification and gene cloning of the oxygenase component of the terephthalate 1,2-dioxygenase system from Delftia tsuruhatensis strain T7 (2003), FEMS Microbiol. Lett., 220, 255-260.
[Sasoh 2006] Sasoh, M.; Masai, E.; Ishibashi, S.; Hara, H.; Kamimura, N.; Miyauchi, K.; Fukuda, M. Characterization of the terephthalate degradation genes of Comamonas sp. strain E6 (2006), Appl. Environ. Microbiol., 72, 1825-1832.
[Choi 2005] Choi, K.Y.; Kim, D.; Sul, W.J.; Chae, J.; Zylstra, G.J.; Kim, Y.M.; Kim, E. Molecular and biochemical analysis of phthalate and terephthalate degradation by Rhodococcus sp. strain DK17 (2005), FEMS Microbiol. Lett., 252, 207-213.
[Fukuhara 2008] Fukuhara, Y.; Kasai, D.; Katayama, Y.; Fukuda, M.; Masai, E. Enzymatic properties of terephthalate 1,2-dioxygenase of Comamonas sp. strain E6 (2008), Biosci. Biotechnol. Biochem., 72, 2335-2341.